Organism: Homo sapiens

Complexes listed under this subunit:
1. Guanosine monophosphate reductase 2: [this subunit] x4 [ComplexPortal, PDB; PMID 14755292; PDB:2bzn, PDB:2C6Q, PDB:2a7r, PDB:2c6q, PDB:2BZN, PDB:2A7R]

Subunit: GMPR2